Curated chemical-gene interactions, Comparative Toxicogenomics Database
Organism: Homo sapiens

The compound results in increased methylation of promoter:
- A4GALT, ABCA1, ABCA5, ABHD12B, ACOT11, ACTL9, ACVR1C, ADAM23, ADAMTS1, ADAMTS5, ADCY2, ADCY8, ADGRL2, ADRB2, AFAP1, AFF2, AFG3L1P, AHRR, AK5, AKR1B1, ALCAM, ALDH1A3, ALK, ALKAL1, ALKBH3, ALX3, ALX4, AMPH, ANKRD20A11P, ANKRD29, ANKRD7, ANOS1, ANTXR1, APCDD1L, APOA1, APP, ARAP2, ARHGAP29, ARHGEF16, ARL4C, ARMCX2, ASPH, ASTN2, ASZ1, ATP10A, ATP11AUN, ATP1A4, ATRNL1, ATRX, ATXN1, B4GALNT2, BACE2, BAK1, BANK1, BANP, BARHL1, BDKRB2, BEND5, BEND7, BEX2, BICDL1, BIK, BMERB1, BMPER, BPIFB6, BSCL2, BTG4, C3orf22, CA3, CABYR, CADM3, CALN1, CAMTA2, CARTPT, CAVIN3, CCDC38, CCDC74B, CCN2, CCN5, CCN6, CCNO, CCR8, CD226, CD302, CD38, CD48, CD70, CD72, CD8A, CDC42EP5, CDH8, CDHR1, CDK10, CFAP46, CFAP65, CFB, CHAD, CHRNA3, CIMAP2, CITED4, CKMT2, CLCA2, CLDN1, CLDN19, CLDN6, CLEC14A, CLEC4A, CLIC6, CLSTN2, CNTNAP2, COL14A1, COL1A1, COL4A3, COL6A3, COLCA1, CPE, CRABP1, CRISPLD1, CRMP1, CRYBG1, CSF2RB, CSH1, CSH2, CTNND2, CXCL14, CYP26A1, CYP2W1, CYTL1, DAB1, DAZL, DCC, DDO, DEFB132, DHX58, DIRAS2, DIRAS3, DKK1, DLX5, DMRT2, DNAH10, DNAJB8, DNAJC5B, DPYSL5, DRD1, DSC1, DSC3, DUOXA2, DUSP4, DUSP6, DYRK1B (PMID 22847954)
- DZIP1, ECHDC3, ELOA2, ELOVL1, ENTREP3, EPB41L1, EPHA4, EPHA7, EPHX4, EPS8, EPX, ERC2, ERP27, ESRP1, ESYT3, EVA1C, EYA4, FABP5, FABP7, FAM111B, SIRAL2, FAM151A, FAM221A, FAM3B, FAM3D, FARP1, FCGBP, FERMT1, FGF12, FGFRL1, FIGN, FLRT2, FLT3, FNDC9, FOXA1, FOXB1, FOXD3, FOXJ1, FOXO4, FRMD5, FSTL1, FSTL5, FXYD7, FZD9, GABRA2, GAD1, GADD45G, GALNT10, GALP, GALR1, GAREM1, GAS2L2, GATA4, GATA5, GBGT1, GCNT3, GDAP1L1, GDF7, GHRH, GJA3, GJA4, GJB2, GLB1L3, GLIPR1L1, GLIS1, GLT1D1, GLUD2, GNAI1, GNG7, GPM6A, GPR150, GPR15LG, GPR45, GPR55, GPR83, GRB14, GRIA4, GRIK3, GRIN2C, GRK3, GRM2, GRM7, GSC, GSTM5, GSX2, GTSF1L, GUCY1A2, GUCY2D, H4C16, HAL, HAPLN3, HCAR3, HCRTR1, HDAC5, HHIP, HHIPL1, HLA-DMA, HLF, HLX, HNF4A, HOXA13, HOXA2, HOXA4, HOXA9, HOXD8, HRH2, HS3ST2, HSBP1, HSD17B3, HSD3B7, HSPA2, HTRA1, HUNK, HYDIN, IGF2, IGFBP3, IL10, IL17RC, IL34, INAVA, INHA, INHBB, IRF8, IRX4, ITGA6, IZUMO1, JAKMIP1, JAKMIP3, JAM2, JAM3, KCNA5, KCNE1, KCNG3, KCNK12, KCNK9, KHDRBS2, KIF1A, KIR3DX1, KLF17, KLHL40, KLK10, KLK14, KLK15, KRT4, KRT73, KRT78, LAIR1, LAIR2, LAMA2, LARGE1 (PMID 22847954)
- LCN1, LEP, LGMN, LGR5, LHFPL6, LHX1, LIG4, LILRA4, LNX1, LPA, LPAR1, LRIG3, LRRC56, LTF, LY86, MACROH2A2, MAEL, MAF, MALL, MASP1, MATK, MATN3, MBP, MCHR1, ME3, MEGF10, METTL27, MGMT, MICU3, MIIP, MIR7-3HG, MIXL1, MN1, MOCS1, MOGAT2, MOXD1, MPRIP, MRGPRX3, MROH7, MT1F, MT1H, MT3, MTARC1, MTNR1A, MYCN, MYOCD, MYOZ1, MYRIP, NAT16, NCAM1, NECTIN1, NEFM, NELL1, NETO1, NEUROD2, NEUROG3, NFAM1, NGEF, NGFR, NHS, NMBR, NPHP1, NPPC, NPR3, NPTX2, NR2E3, NRAP, NRG1, NRG2, NRN1, NRN1L, NRP2, NTRK3, NTSR1, NUCB1, NXN, OBP2A, OBP2B, OLFML1, OLFML2A, OLFML3, OLIG3, OR10A5, OXCT1, OXER1, P2RY4, PADI2, PAG1, PAGE4, PAK1, PAM, PAX7, PCDHGB7, PDE9A, PDX1, PENK, PGAP4, PGCKA1, PGM1, PHOX2A, PHYHIPL, PI15, PIK3C2B, PIK3CD, PIK3R1, PIN4, PKD2L1, PKP1, PLA2G12B, PLA2G7, PLCG2, PLEKHS1, PLK2, PLOD2, PLS3, PLXDC2, POU4F2, PPM1N, PPP1R1A, PRDM14, PRDM16, PRDM2, PROC, PRR34, PRRT1, PRSS2, PRSS23, PRSS3, PTGER2, PTPN13, PTPN6, PTPRF, PTPRG, PTPRK, PTPRO, PTPRT, PTX3, PYCARD, QRFPR, R3HDML, RAB27B, RAB36, RAB37, RAB3C, RAB4A, RAB8A, RAMP1, RARA, RASEF, RASGRF1 (PMID 22847954)
- RBP1, RBP4, RBP7, RBPMS, REG4, RERG, RET, REXO4, RFLNA, RFTN1, RFX4, RFX6, RGS17, RIC3, RIMKLA, RMND5A, RNASE2, RNF186, ROBO4, ROR1, RPRML, RTKN2, RUNDC3B, RUNX3, RYR2, S1PR1, SALL1, SASH1, SBSN, SDR16C5, SEMA6A, SFRP2, SFTPC, SGCG, SH3GL2, SHOC1, SIGLEC7, SIRPA, SIX6, SLC13A5, SLC15A1, SLC16A10, SLC16A11, SLC16A12, SLC1A1, SLC22A1, SLC22A14, SLC22A3, SLC25A5, SLC30A2, SLC34A2, SLC44A2, SLC44A4, SLC44A5, SLC5A8, SLC6A18, SLC6A2, SLC6A20, SLC8A3, SLC9A7, SLIT3, SLITRK3, SND1-IT1, SNRPN, SOST, SOX2, SOX21, SP140, SP6, SPHKAP, SPTBN1, SSC4D, SSPN, SST, SSTR2, ST14, ST6GAL2, ST6GALNAC5, STAC2, SV2A, SV2B, SYCP1, SYDE1, SYP, SYT17, SYT2, TACR2, TAFA4, TBX19, TBX20, TBX3, TBX5, TCEAL1, TCERG1L, TCP10L, TDRD5, TEKT5, TERT, TFAP2C, TFCP2, TFE3, TFPI2, TIE1, TIMM13, TIMP4, TLE4, TLR2, TLX2, TMEFF2, TMEM121, TMEM132D, TMEM171, TMEM176A, TMEM45B, TMEM59L, TMSB15A, TNFRSF10C, TNFRSF11B, TNFRSF25, TNNT2, TP53I11, TRH, TRHDE, TRIM60, TRIM9, TTC22, TTR, TWIST1, UBE2L6, UCN3, UCP1, UHRF1, USP51, UTF1, VASH1, VEGFC, VGLL2, VLDLR, VSTM4, VTN, WDR41, WFDC2, WRAP73, WWTR1, XAGE2, YAP1, ZBED2, ZBTB32, TSLIG1, ZC3H3 (PMID 22847954)
- ZFHX3, ZFP82, ZIC1, ZIC3, ZMYM3, ZNF132, ZNF136, ZNF154, ZNF264, ZNF285, ZNF345, ZNF365, ZNF491, ZNF503, ZNF549, ZNF550, ZNF559, ZNF570, ZNF585B, ZNF597, ZNF662, ZNF671, ZNF702P (PMID 22847954)

The compound results in decreased methylation of promoter:
- AGA, AGAP1, AGO4, AP3B1, ARAP3, ARPC2, CA11, CARD8, CCDC112, CCL27, CD22, CD47, CD53, CDC42BPA, CLCN4, CLIC1, CR1, DNAH3, ELMO2, ERVFRD-1, FBXO25, FYB1, GALNT6, GJB7, GJC1, GMFG, GPKOW, GPR137B, GPR78, H19, HEPACAM2, HES6, IGFBP6, IGFLR1, IGL, IL1R1, KCNS3, KLHL6, LAPTM5, LGALS12, LINC00477, MANEAL, MPZL3, NHERF4, NTNG2, NUPR1, PABIR3, PCED1B, PHLDA1, PIP4K2A, PLCB2, PLD4, PLXDC1, PPM1M, PPP1R26, PTPN18, RAP1A, RAP1GAP, RNF2, RPL31, S100A4, SCN9A, SCP2, SEC14L1, SF3B5, SFRP4, SLC15A4, SLC2A13, SLCO3A1, SPATA46, SRP9, SSX4, ST6GAL1, STING1, TMEM41A, TRIB3, TRMT44, UBE4A, UGT1A6, WAS, ZDHHC4, ZFP69B, ZFR, ZNF19, ZNF23, ZNF445, ZNF583 (PMID 22847954)

The compound results in decreased activity of protein:
- CYP1A2, CYP3A4 (PMID 16790556)

The compound metabolite affects the activity of protein:
- TP53 (PMID 35435491)

Interactions in context:
- ABCG8 gene SNP affects the susceptibility to the compound (PMID 22919386)
- the compound inhibits the reaction [CYP1A2 protein results in increased chemical synthesis of 2-hydroxyestradiol] (PMID 16790556)
- the compound inhibits the reaction [CYP1A2 protein results in increased metabolism of Estradiol] (PMID 16790556)
- the compound inhibits the reaction [CYP3A4 protein results in increased chemical synthesis of 2-hydroxyestradiol] (PMID 16790556)
- the compound inhibits the reaction [CYP3A4 protein results in increased metabolism of Estradiol] (PMID 16790556)
- ERCC1 polymorphism affects the susceptibility to the compound (PMID 22102698)
- NEIL3 polymorphism affects the susceptibility to the compound (PMID 21810555)

Compound: Fonofos (MeSH D004397)
